4-chloro-2-fluoromuconate (cpd22865) in ModelSEED biochemistry

formula C6H2ClFO4, charge -2, mass 194.0; SMILES O=C([O-])/C=C(Cl)\C=C(\F)C(=O)[O-]; InChIKey JPKUBNZBYDXTAQ-DXLKSGPOSA-L

MetaCyc CPD-10882

Formed in:
- O2 + 3-chloro-6-fluorocatechol => 2 H+ + 4-chloro-2-fluoromuconate (rxn20869)
- O2 + 5-chloro-3-fluorocatechol => 2 H+ + 4-chloro-2-fluoromuconate (rxn20870, EC 1.13.11.M6)